References for The Fimbrilin/Protein Exporter (FPE) Family (TC 3.A.14)
============================================================

Briley, K., Jr, A. Dorsey-Oresto, P. Prepiak, M.J. Dias, J.M. Mann, and D. Dubnau. (2011). The secretion ATPase ComGA is required for the binding and transport of transforming DNA. Mol. Microbiol. 81: 818-830.
Chung, Y.S., F. Breidt, and D. Dubnau. (1998). Cell surface localization and processing of the ComG proteins, required for DNA binding during transformation of Bacillus subtilis. Mol. Microbiol. 29: 905-913.
Dubnau, D. (1997). Binding and transport of transforming DNA by Bacillus subtilis: the role of type-IV pilin-like proteins–a review. Gene 192: 191-198.
Rabinovich, L., N. Sigal, I. Borovok, R. Nir-Paz, and A.A. Herskovits. (2012). Prophage Excision Activates Listeria Competence Genes that Promote Phagosomal Escape and Virulence. Cell 150: 792-802.
Tjalsma H., A. Bolhuis, J.D. Jongbloed, S. Bron, and J.M. van Dijl. (2000). Signal peptide-dependent protein transport in Bacillus subtilis: a genome-based survey of the secretome. Microbiol. Mol. Biol. Rev. 64: 515-547.